# 4alpha-Hydroxymethyl-4beta-methyl-5alpha-cholest-7-en-3beta-ol
KEGG compound C04814

Properties
  Formula: C29H50O2
  Exact mass: 430.3811
  Mol weight: 430.71

Reactions
  4,4-Dimethyl-5alpha-cholest-7-en-3beta-ol + 2 Ferrocytochrome b5 + Oxygen + 2 H+ <=> 4alpha-Hydroxymethyl-4beta-methyl-5alpha-cholest-7-en-3beta-ol + 2 Ferricytochrome b5 + H2O (R04501, EC 1.14.18.9)
  4alpha-Hydroxymethyl-4beta-methyl-5alpha-cholest-7-en-3beta-ol + 2 Ferrocytochrome b5 + Oxygen + 2 H+ <=> 3beta-Hydroxy-4beta-methyl-5alpha-cholest-7-ene-4alpha-carbaldehyde + 2 Ferricytochrome b5 + 2 H2O (R05733, EC 1.14.18.9)

Classification
  Lipids > ST  Sterol lipids > ST01 Sterols > ST0101 Cholesterol and derivatives

Cross-references
  PubChem: 7376
  ChEBI: 15717 181346
  LIPIDMAPS: LMST01010203
  J-GLOBAL: J2.754.657I
